Organism: Salmonella arizonae (strain ATCC BAA-731 / CDC346-86 / RSK2980)

Sub-pathway: L-glutamate 5-semialdehyde from L-glutamate
Step 1 of 2: Glutamate 5-kinase, gene proB (SARI_02691), UniProt A9MNR5, EC 2.7.2.11
  L-glutamate + ATP = L-glutamyl 5-phosphate + ADP [RHEA:14877]
  Location: Cytoplasm
  Function: Catalyzes the transfer of a phosphate group to glutamate to form L-glutamate 5-phosphate.
  Evidence for the pathway: by sequence model
Step 2 of 2: Gamma-glutamyl phosphate reductase, gene proA (SARI_02690), UniProt A9MNR4, EC 1.2.1.41
  L-glutamate 5-semialdehyde + phosphate + NADP(+) = L-glutamyl 5-phosphate + NADPH + H(+) [RHEA:19541]
  Location: Cytoplasm
  Evidence for the pathway: by sequence model

Pathway: L-proline biosynthesis (amino-acid biosynthesis) in Salmonella arizonae (strain ATCC BAA-731 / CDC346-86 / RSK2980).
